Organism: Streptomyces coelicolor A3(2)
Source: Abasy Atlas

Repressed targets (2):
- actII-2 (SCO5083), actinorhodin transporter: strong evidence
- actII-3 (SCO5084), hypothetical protein: strong evidence

Regulon: SCO5082 regulon
